# Histone acetyltransferase KAT6B (gene KAT6B, UniProt Q8WYB5, HMDBP09983, locus 10q22.2); also called Histone acetyltransferase MORF, Histone acetyltransferase MOZ2, MOZ, YBF2/SAS3, SAS2 and TIP60 protein 4, MYST-4, Monocytic leukemia zinc finger protein-related factor

Organism: Homo sapiens
Type: enzyme
EC: 2.3.1.48
Location: Nucleus (Probable)
General function: Involved in DNA binding
Specific function: Histone acetyltransferase which may be involved in both positive and negative regulation of transcription. Required for RUNX2-dependent transcriptional activation. May be involved in cerebral cortex development. Component of the MOZ/MORF complex which has a histone H3 acetyltransferase activity.
Domains: MOZ_SAS; (PF01853), PHD (PF00628), Linker_histone (PF00538)

## Reactions
Acetyl-CoA+[histone] = Coenzyme A+acetyl-[histone] (experimental data)

## Associated metabolites
Acetyl-CoA; Coenzyme A

## Gene Ontology
Biological process: nucleosome assembly; transcription, DNA-dependent; negative regulation of transcription, DNA-dependent; positive regulation of transcription, DNA-dependent; histone H3 acetylation
Cellular component: nucleosome; MOZ/MORF histone acetyltransferase complex
Component: nucleosome; protein-dna complex; nucleus; intracellular membrane-bounded organelle; membrane-bounded organelle; organelle; macromolecular complex
Function: ion binding; cation binding; metal ion binding; binding; protein binding; dna binding; nucleic acid binding; catalytic activity; transferase activity, transferring acyl groups other than amino-acyl groups; transition metal ion binding; transferase activity, transferring acyl groups; zinc ion binding; transferase activity
Molecular function: DNA binding; histone acetyltransferase activity; transcription factor binding; metal ion binding; zinc ion binding
Process: regulation of macromolecule metabolic process; nucleosome assembly; nucleosome organization; regulation of transcription; regulation of gene expression; cellular component organization at cellular level; regulation of metabolic process; regulation of biological process; biological regulation; chromatin organization; chromosome organization; organelle organization; cellular process

## References
PMID 15489334, PMID 19608861, PMID 15302935, PMID 17081983, PMID 11157802, PMID 16387653, PMID 12168954, PMID 18220336, PMID 16959974, PMID 9205841, PMID 11965546, PMID 10497217, PMID 18794358